Organism: Escherichia coli (strain SE11)

Sub-pathway: 1-deoxy-D-xylulose 5-phosphate from D-glyceraldehyde 3-phosphate and pyruvate
Step 1 of 1: 1-deoxy-D-xylulose-5-phosphate synthase, gene dxs (ECSE_0442), UniProt B6HZM1, EC 2.2.1.7
  D-glyceraldehyde 3-phosphate + pyruvate + H(+) = 1-deoxy-D-xylulose 5-phosphate + CO2 [RHEA:12605]
  Cofactors: Mg(2+), thiamine diphosphate
  Function: Catalyzes the acyloin condensation reaction between C atoms 2 and 3 of pyruvate and glyceraldehyde 3-phosphate to yield 1-deoxy-D-xylulose-5-phosphate (DXP).
  Evidence for the pathway: by sequence model

Pathway: 1-deoxy-D-xylulose 5-phosphate biosynthesis (metabolic intermediate biosynthesis) in Escherichia coli (strain SE11).
